Sprr2g (MGI:MGI:1330348)
GO-CAM causal activity model. Organism: Mus musculus.

Annotated activities:
- Sprr2g acts causally upstream of or within response to estradiol [PMID 15232223]